Pathway figure: Changes in gene expression and metabolite accumulation levels of triterpene metabolic pathway
Paper: Integrated Metabolomics and Transcriptomics Analysis Reveals New Insights into Triterpene Biosynthesis in Rosa rugosa. Guo Wei, et al. Plants (Basel). 2024 Jun;13(12). PMC11207392, F5
Automatic matches of the figure's words to Homo sapiens gene names (unchecked): LSS, MSX2, ZBTB7A, CREBRF, SLC35A2, UGT1A, UGT1A1, UGT1A2P, UGT1A3, UGT1A4, UGT1A5, UGT1A6, UGT1A7, UGT1A8, UGT1A9, UGT1A10, UGT1A11P, UGT1A12P, UGT1A13P, UGT2A1, UGT2A2, UGT2A3, UGT2B4, UGT2B7, UGT2B10, UGT2B11, UGT2B15, UGT2B17, UGT2B24P, UGT2B25P, UGT2B26P, UGT2B27P, UGT2B28, UGT2B29P, UGT3A1, UGT3A2, UGT8

Caption: Changes in gene expression and metabolite accumulation levels of triterpene metabolic pathway. Yellow markings indicate genes, while heatmaps display key metabolites and transcripts associated with triterpenoid biosynthesis in various tissues
